# TSG101
Organism: Homo sapiens

Complexes listed under this subunit:
HGS, TSG101 [PDB; PDB:3obq]
TSG101 x2 [PDB; PDB:4yc1, PDB:3iv1, PDB:2f0r, PDB:7zlx]
ESCRT I complex: UEVLD, TSG101, VPS28 [Compleat; PMID 11511343]
ESCRT-I complex: VPS37C, TSG101, VPS28 [CORUM, Compleat; PMID 15509564]
TSG101-VPS37B-VPS28 complex: TSG101, VPS37B, VPS28 [CORUM, Compleat; PMID 15218037]
HT_DM_Cluster78: VPS37C, VPS37D, MVB12A, TSG101, MVB12B, VPS37B, RAB18, VPS28 [Compleat; PMID 22036573]
ESCRT-I complex, VPS37B-MVB12B variant: TSG101, MVB12B, VPS37B, VPS28 [ComplexPortal; PMID 18005716, 17145965, 14755292, 32424346]
ESCRT-I complex, VPS37A-MVB12A variant: VPS37A, MVB12A, TSG101, VPS28 [ComplexPortal; PMID 18005716, 17145965, 14755292, 32424346]
ESCRT-I complex, VPS37A-MVB12B variant: VPS37A, TSG101, MVB12B, VPS28 [ComplexPortal; PMID 18005716, 17145965, 14755292, 32424346]
ESCRT-I complex, VPS37D-MVB12B variant: VPS37D, TSG101, MVB12B, VPS28 [ComplexPortal; PMID 18005716, 17145965, 14755292, 32424346]
ESCRT-I complex, VPS37D-MVB12A variant: VPS37D, MVB12A, TSG101, VPS28 [ComplexPortal; PMID 18005716, 17145965, 14755292, 32424346]
ESCRT-I complex, VPS37C-MVB12A variant: VPS37C, MVB12A, TSG101, VPS28 [ComplexPortal; PMID 18005716, 17145965, 14755292, 32424346]
ESCRT-I complex, VPS37C-MVB12B variant: VPS37C, TSG101, MVB12B, VPS28 [ComplexPortal; PMID 18005716, 17145965, 14755292, 32424346]
ESCRT-I complex, VPS37D-UBAP1 variant: VPS37D, TSG101, UBAP1, VPS28 [ComplexPortal; PMID 17145965, 14755292, 21757351, 18005716, 22405001, 32424346]
ESCRT-I complex, VPS37A-UBAP1 variant: VPS37A, TSG101, UBAP1, VPS28 [ComplexPortal; PMID 17145965, 14755292, 21757351, 18005716, 22405001, 32424346]
ESCRT-I complex, VPS37C-UBAP1 variant: VPS37C, TSG101, UBAP1, VPS28 [ComplexPortal; PMID 17145965, 14755292, 21757351, 18005716, 22405001, 32424346]
ESCRT-I complex, VPS37B-UBAP1 variant: TSG101, VPS37B, UBAP1, VPS28 [ComplexPortal; PMID 17145965, 14755292, 21757351, 18005716, 22405001, 32424346]
ESCRT-I complex, VPS37B-MVB12A variant: MVB12A x6, TSG101 x6, VPS37B x6, VPS28 x6 [ComplexPortal, PDB; PMID 18005716, 17145965, 14755292, 32424346; PDB:6vme]